Reaction: NADH + alpha-D-xylulofuranose + H(+) = xylitol + NAD(+)
Mass and charge balanced.
Compounds:
- NADH (MNXM10; chebi:57945), C21H27N7O14P2, charge -2, SMILES NC(=O)C1=CN([C@@H]2O[C@H](COP(=O)([O-])OP(=O)([O-])OC[C@H]3O[C@@H](N4C=NC5=C4N=CN=C5N)[C@H](O)[C@@H]3O)[C@@H](O)[C@H]2O)C=CC1
- alpha-D-xylulofuranose (MNXM1371293; chebi:188998), C5H10O5, charge 0, SMILES OC[C@]1(O)OC[C@@H](O)[C@@H]1O
- H(+) (MNXM1; mnx:PROTON), H, charge 1, SMILES [H+]
- xylitol (MNXM737068; chebi:17151), C5H12O5, charge 0, SMILES OC[C@@H](O)[C@H](O)[C@@H](O)CO
- NAD(+) (MNXM8; chebi:57540), C21H26N7O14P2, charge -1, SMILES NC(=O)C1=CC=C[N+]([C@@H]2O[C@H](COP(=O)([O-])OP(=O)([O-])OC[C@H]3O[C@@H](N4C=NC5=C4N=CN=C5N)[C@H](O)[C@@H]3O)[C@@H](O)[C@H]2O)=C1

The same reaction in each source database:
- KEGG: Xylitol + NAD+ <=> D-Xylulose + NADH + H+
- ModelSEED: NAD + Xylitol = NADH + H+ + D-Lyxulose

Names: xylitol:NAD+ 2-oxidoreductase (D-xylulose-forming); Xylitol:NAD+ 2-oxidoreductase (D-xylulose-forming); 2,3-cis-polyol(DPN) dehydrogenase (C3-5); D-xylulose reductase; NAD-dependent xylitol dehydrogenase; R01896; erythritol dehydrogenase; pentitol-DPN dehydrogenase; xylitol dehydrogenase; xylitol dehydrogenase (D-xyulose-forming); xylitol-2-dehydrogenase,; D-XYLULOSE-REDUCTASE-RXN.r; L-iditol 2-dehydrogenase
EC numbers: 1.1.1.14 (L-iditol 2-dehydrogenase); 1.1.1.9 (D-xylulose reductase)
Source identifiers: KEGG R01896, ModelSEED rxn01385, ModelSEED rxn37675
MetaNetX MNXR197795
